Possible Homo sapiens genes, matched automatically to the figure's text: ATR, ATM, H2AX

Caption: A model connecting telomere damage signalling and senescence-associated replicative arrest. As a consequence of cumulative cell divisions, a DNA DSB signal is generated either directly via exposure of critically shortened telomere or indirectly via chromosomal breaks, which may occur as a consequence of chromosome fusion and breakage following critical telomere shortening. These events elicit an ATM-dependent and -independent phosphorylation of targets including H2AX and Chk2. Activated Chk2 could further propagate the signal via a downstream substrate such as p53, which would in turn activate the transcription of the cell cycle inhibitor p21, leading to replicative arrest. Other intermediates and co-factors in the signalling pathway from the senescence-associated DNA damage to p53 activation are undoubtedly necessary.
Paper: DNA damage checkpoint kinase Chk2 triggers replicative senescence. Véronique Gire, et al. EMBO J. 2004 Jul 7;23(13):2554-2563. PMC449769, F7
Pathway figure: A model connecting telomere damage signalling and senescence-associated replicative arrest
